MNXR180570: JM_Cre_640

Reaction: L-leucine (MNXM1106761) [side 1] + ATP (MNXM3) [side 2] = L-leucine (MNXM1106761) [side 2] + ADP (MNXM40333) [side 2]
Not balanced or not checked. Transport between compartments.
Compounds:
- L-leucine (MNXM1106761; chebi:57427), C6H13NO2, charge 0, SMILES CC(C)C[C@H]([NH3+])C(=O)[O-]
- ATP (MNXM3; chebi:30616), C10H12N5O13P3, charge -4, SMILES NC1=NC=NC2=C1N=CN2[C@@H]1O[C@H](COP(=O)([O-])OP(=O)([O-])OP(=O)([O-])[O-])[C@@H](O)[C@H]1O
- ADP (MNXM40333; chebi:456216), C10H12N5O10P2, charge -3, SMILES NC1=NC=NC2=C1N=CN2[C@@H]1O[C@H](COP(=O)([O-])OP(=O)([O-])[O-])[C@@H](O)[C@H]1O

The same reaction in each source database:
- ModelSEED rxn34121 (JM_Cre_640): ATP [inside] + Leucine [outside] = ADP [inside] + Leucine [inside]
